Nitro blue tetrazolium
KEGG compound C13503

## Properties
  Formula: C40H30N10O6. 2Cl
  Exact mass: 816.1727
  Mol weight: 817.63

## Comment
  Same as: D02003

## Cross-references
  CAS: 298-83-9 38184-50-8
  PubChem: 853881
  ChEBI: 9505
  J-GLOBAL: J244.090C
